1-Acyl-sn-glycero-3-phosphoglycerol hexadecanoyl (cpd15321) in ModelSEED biochemistry

formula C22H44O9P, charge -1, mass 483.0

BiGG 1agpg160

Formed in:
- H2O + Phosphatidylglycerol dihexadecanoyl <=> H+ + Palmitate + 1-Acyl-sn-glycero-3-phosphoglycerol hexadecanoyl (rxn09161, EC 3.1.1.4)
Consumed in:
- H2O + 1-Acyl-sn-glycero-3-phosphoglycerol hexadecanoyl <=> H+ + Palmitate + Glycerophosphoglycerol (rxn08813, EC 3.1.1.5)